SynGO synapse annotation of CASKIN1
Organism: Bos taurus
Type: Gene Ontology causal activity model
Rationale: Fig.6: "Cryostat section of the bovine retina double immunolabeled with mouse monoclonal antibodies against Cask and rabbit polyclonal antibodies against Caskin1" Fig.7: "The large Caskin1-immunolabeled structures in the OPL represent cone synapses as shown by double-labeling with fluorophore-labeled peanut agglutinin (PNA)" Conclusion: "The function of Caskin1 in synapses is not yet known. Its interaction with Cask and its biochemical properties suggest a function at the presynaptic active zone (Stafford et al., 2011a, 2011b; Tabuchi et al., 2002). In agreement with this assumption, we found Caskin1 enriched in the synaptic layers of the retina, similar as in the brain (Tabuchi et al., 2002), and located in a punctate manner with Cask close to the active zone protein RIM1/2.". Experimental description: - "Differential synaptic distribution of the scaffold proteins Cask and Caskin1 in the bovine retina"

Annotated activities:
1. activity of CASKIN1 [confocal microscopy, immunodetection assay: PMID 25123431]
   occurs in: presynapse (part of glutamatergic synapse (part of retina)) [PMID 25123431]

Gene products: CASKIN1